EC 2.1.1.245: 5-methyltetrahydrosarcinapterin:corrinoid/iron-sulfur protein Co-methyltransferase

Class: Transferases (EC 2.-.-.-) > Transferring one-carbon groups (EC 2.1.-.-) > Methyltransferases (EC 2.1.1.-)
Reaction catalysed:
- 5,6,7,8-tetrahydrosarcinapterin + methyl-Co(III)-[corrinoid Fe-S protein] = 5-methyltetrahydrosarcinapterin + Co(I)-[corrinoid Fe-S protein] + H(+)
Rhea reactions: 5,6,7,8-tetrahydrosarcinapterin + methyl-Co(III)-[corrinoid Fe-S protein] = 5-methyltetrahydrosarcinapterin + Co(I)-[corrinoid Fe-S protein] + H(+) (RHEA:45196)
Comments:
- Catalyzes the transfer of a methyl group from the cobamide cofactor of a corrinoid/Fe-S protein to the N5 group of tetrahydrosarcinapterin.
- Forms, together with EC 1.2.7.4 and EC 2.3.1.169 the acetyl-CoA decarbonylase/synthase complex that catalyzes the demethylation of acetyl-CoA in a reaction that also forms CO2.
- This reaction is a key step in methanogenesis from acetate.
Cofactors recorded on its proteins: corrinoid (9), [4Fe-4S] cluster (9)
Pathways recorded on its proteins:
- One-carbon metabolism; methanogenesis from acetate (5)

Swiss-Prot proteins (9 in 7 organisms):
- Archaeoglobus fulgidus (strain ATCC 49558 / DSM 4304 / JCM 9628 / NBRC 100126 / VC-16): cdhE (O29871)
- Methanocaldococcus jannaschii (strain ATCC 43067 / DSM 2661 / JAL-1 / JCM 10045 / NBRC 100440) (Methanococcus jannaschii): cdhE (Q57576)
- Methanopyrus kandleri (strain AV19 / DSM 6324 / JCM 9639 / NBRC 100938): cdhE (Q8TXF1)
- Methanosarcina acetivorans (strain ATCC 35395 / DSM 2834 / JCM 12185 / C2A): cdhE1 (Q8TH44)
- Methanosarcina mazei (strain ATCC BAA-159 / DSM 3647 / Goe1 / Go1 / JCM 11833 / OCM 88) (Methanosarcina frisia): cdhE1 (Q8PZ09), cdhE2 (Q8PV87)
- Methanosarcina thermophila: cdhE1 (Q50539), cdhE2 (Q9C4Z0)
- Methanothermobacter thermautotrophicus (strain ATCC 29096 / DSM 1053 / JCM 10044 / NBRC 100330 / Delta H) (Methanobacterium thermoautotrophicum): cdhE (O27748)
